enabled by thrb Xenopus
GO-CAM causal activity model. Organism: Xenopus tropicalis.
Gene products: thra, thrb

Steps, upstream to downstream:
1. activity of thrb [mutant phenotype: PMID 29126198]
   is causally upstream of or within step 2 (notochord regression) [mutant phenotype: PMID 29126198]

2. notochord regression
   part of: metamorphosis (occurs in tail) [PMID 29126198]

3. activity of thra [mutant phenotype: PMID 29126198]
   is causally upstream of or within step 4 (embryonic hindlimb morphogenesis) [mutant phenotype: PMID 29126198]

4. embryonic hindlimb morphogenesis
   part of: metamorphosis [PMID 29126198]